Increase, Extracellular matrix deposition leads to Pulmonary fibrosis
Key event relationship 1708, AOP-Wiki
Upstream event: Increase, Extracellular matrix deposition
Downstream event: Pulmonary fibrosis

Taxa (evidence): mouse (high), rat (high), human (high)
Life stages: Adult (high)

Part of:
- Activation of Transient Receptor Potential A1 (TRPA1) Leading to Pulmonary Fibrosis (AOP 655)

Description:
Fibrosis by definition is the end result of a healing process. It involves a series of lung remodelling and reorganisation events leading to permanent alteration in the lung architecture and a fixed scar tissue or fibrotic lesion (Wallace WA, 2007). Excessive deposition of ECM or collagen is the hallmark of this disease and there is ample evidence to support this KER (Fukuda 1985, Meyer 2017, Richeldi 2017, Thannickal 2004, Zisman 2005).

Biological plausibility:
By definition, pulmonary fibrosis is characterized by excessive deposition of extracellular matrix and destruction of native lung architecture (Fukuda 1985, Richeldi 2017, Thannickal 2004). Thus, the plausibility of this association is undisputed.

Empirical evidence:
Excessive ECM deposition is the defining characteristic of pulmonary fibrosis, and the evidence to support this relationship is unequivocal. (Meyer 2017, Thannickal 2004, Zisman 2005).

Quantitative understanding:
Since the adverse outcome of lung fibrosis involves multiple cell types, cell - cell interactions and cell–biomolecule interactions, it is difficult to recapitulate the entire process in one model. Therefore, an integrated approach, such as one consisting of cell systems that assess individual KEs and quantitative relationships between the KEs, is needed to predict the AO in humans.

Taxonomic applicability:
Humans (Zisman 2005, Meyer 2017), rats (Williamson 2015), mice (Williamson 2015).

References:
- Fukuda Y, Ferrans VJ, Schoenberger CI, Rennard SI, Crystal RG. Patterns of pulmonary structural remodeling after experimental paraquat toxicity. The morphogenesis of intraalveolar fibrosis. Am J Pathol. 1985;118(3):452–475.
- Meyer K. C. (2017). Pulmonary fibrosis, part I: epidemiology, pathogenesis, and diagnosis. Expert review of respiratory medicine, 11(5), 343–359. https://doi.org/10.1080/17476348.2017.1312346
- Richeldi, L., Collard, H. R., & Jones, M. G. (2017). Idiopathic pulmonary fibrosis. Lancet (London, England), 389(10082), 1941–1952. https://doi.org/10.1016/S0140-6736(17)30866-8
- Thannickal, V. J., Toews, G. B., White, E. S., Lynch, J. P., 3rd, & Martinez, F. J. (2004). Mechanisms of pulmonary fibrosis. Annual review of medicine, 55, 395–417. https://doi.org/10.1146/annurev.med.55.091902.103810
- Wallace, W., Fitch, P., Simpson, A. and Howie, S. (2006). Inflammation-associated remodelling and fibrosis in the lung - a process and an end point. International Journal of Experimental Pathology, 88(2), pp.103-110
- Williamson, J. D., Sadofsky, L. R., & Hart, S. P. (2015). The pathogenesis of bleomycin-induced lung injury in animals and its applicability to human idiopathic pulmonary fibrosis. Experimental lung research, 41(2), 57–73. https://doi.org/10.3109/01902148.2014.979516
- Zisman, D. A., Keane, M. P., Belperio, J. A., Strieter, R. M., & Lynch, J. P., 3rd (2005). Pulmonary fibrosis. Methods in molecular medicine, 117, 3–44. https://doi.org/10.1385/1-59259-940-0:003